Ortholog: integral membrane protein GPR180
KEGG ortholog K28973
Symbol: GPR180

[Functional classification]
  KEGG Orthology (KO) > Brite Hierarchies > Protein families: signaling and cellular processes > Transporters
  Transporters > Other transporters > Others

[Genes in model organisms]
  Homo sapiens (human): GPR180
  Mus musculus (house mouse): Gpr180
  Rattus norvegicus (rat): Gpr180
  Danio rerio (zebrafish): gpr180

[Cross-references]
  TC: 9.A.14.26.1 9.A.14.26.3

[References]
  Balazova L et al. GPR180 is a component of TGFbeta signalling that promotes thermogenic adipocyte function and mediates the metabolic effects of the adipocyte-secreted factor  CTHRC1. Nat Commun 12:7144 (2021) doi:10.1038/s41467-021-27442-x
  Yoshida K et al. Lack of GPR180 ameliorates hepatic lipid depot via downregulation of mTORC1 signaling. Sci Rep 13:1843 (2023) doi:10.1038/s41598-023-29135-5
  Wang PP et al. A G-Protein-Coupled Receptor Modulates Gametogenesis via PKG-Mediated Signaling Cascade in Plasmodium berghei. Microbiol Spectr 10:e0015022 (2022) doi:10.1128/spectrum.00150-22
